EC 3.2.1.20: alpha-glucosidase (BRENDA) (part 22 of 27)
Reaction: Hydrolysis of terminal, non-reducing (1->4)-linked alpha-D-glucose residues with release of D-glucose

pH optimum (continued):
- 6-7 (maltase activity); Oryctolagus cuniculus [Pereira 1989]
- 6-8 (glucoamylase activity); Oryctolagus cuniculus [Pereira 1989]
- 6.2; Thermus thermophilus HB27 [Alarico 2008]
- 6.25 (maltase); Equus caballus [Giudicelli 1980]
- 6.3-7.1; Saccharomyces cerevisiae [Matsusaka 1977]
- 6.5; Entamoeba histolytica, Thermus caldophilus [Bravo-Torres 2004, Nashiru 2001]
- 6.5 (30°C); Escherichia coli [Olusanya 1986]
- 6.5 (assay at); Geobacillus stearothermophilus [Lam 2008]
- 6.5 (assay at, impact on enzyme activity with inhibitor acarbose); Caenorhabditis elegans [Sikora 2010]
- 6.5 (maltase); Bacillus amyloliquefaciens [Fogarty 1985]
- 6.5 (neutral alpha-glucosidase); Oncorhynchus mykiss [Mehrani 1993]
- 6.5 (p-nitrophenyl-alpha-D-glucoside, alpha-glucosidase III); Drosophila melanogaster [Tanimura 1979]
- 6.5-7 (hydrolysis of p-nitrophenyl-alpha-D-glucoside); Solanum tuberosum [Killilea 1978]
- 6.5-7.5; Homo sapiens, Geobacillus thermodenitrificans [Tsuji 1988, Ezeji 2006]
- 6.5-7.5 (hydrolysis of soluble starch); Rana japonica [Takesue 1996]
- 6.7; Rattus norvegicus [Reiss 1981]
- 6.7-6.8 (hydrolysis of p-nitrophenyl-alpha-D-glucoside); Saccharomyces pastorianus [Needleman 1978]
- 6.8; Bacillus amyloliquefaciens, Geobacillus stearothermophilus [Urlaub 1978, Chen 2018]
- 6.8 (assay at); Bacillus thermoamyloliquefaciens, Solanum tuberosum, Saccharomyces cerevisiae, Sus scrofa, Mus musculus, Homo sapiens [Kashiwabara 2000, Taylor 2001, Luo 2008, Kim 2007, Quezada-Calvillo 2007a, Tadera 2006, Wu 2010, Wu 2009a, Li 2009, Ryu 2010, Wu 2009b]
- 6.8-7 (assay at); Geobacillus stearothermophilus [Tsujimoto 2007]
- 6.8-7.3; Bacillus cereus [Yamasaki 1974]
- 6.85 (assay at); Saccharomyces cerevisiae [Arcelli 2010]
- 7; Bacillus sp. (in: Bacteria), Paenibacillus amylolyticus, Thermochaetoides thermophila, Alkalihalophilus pseudofirmus [Kelly 1983, Kelly 1980, Giannesi 2006, Wang 2017b]
- 7 (alpha-glucosidase 1); Pisum sativum [Beers 1990]
- 7 (assay at); Bacillus thuringiensis serovar kurstaki, Candida albicans [Rowe 2004, Frade-Perez 2010]
- 7 (immobilized enzyme entrapped in agar); Bacillus licheniformis [Nawaz 2015]
- 7 (isozymes MG4 and MG6); Camelus dromedarius [Mohamed 2007]
- 7 (neutral alpha-glucosidase assay at); Homo sapiens [Zhang 2006]
- 7-7.5; Thermomonospora curvata [Janda 1997]
- 7-8 (hydrolysis of maltose); Rana japonica [Takesue 1996]
- 7.2 (assay at); Trichoderma viride [Shanmugam 2001]
- 7.3 (assay at); Saccharomyces cerevisiae [Pascale 2010]
- 7.3-7.5 (assay at, neutral alpha-glucosidase); Mus musculus [Martini 2007]
- 7.5; Thermotoga maritima, Thermococcus sp. [Raasch 2000, Chang 2001]
- 7.5 (4-methylumbelliferyl-alpha-glucoside); Homo sapiens [Martiniuk 1981]
- 7.5 (assay at); Erwinia rhapontici [Hall 2009]
- 7.5 (in maleic acid Tris-NaOH); Bifidobacterium longum subsp. Longum [Kim 2017]
- 8; Chilo suppressalis [Zibaee 2009]

pH range:
- pH-profile; Schizosaccharomyces pombe [Okuyama 2005]
- 1-4 (pH 1.0: about 45% of maximal activity, pH 4.0: about 55% of maximal activity); Ferroplasma acidiphilum [Golyshina 2006]
- 1-7 (pH 1: about 35% of maximal activity, pH 7: about 30% of maximal activity); Talaromyces purpureogenus [Yamasaki 1976b]
- 1.5-5 (pH 1.5: about 70% of maximal activity, pH 5.0: about 60% of maximal activity); Ferroplasma acidiphilum [Golyshina 2006]
- 1.5-6 (pH 1.5: 74% of maximal activity, pH 2.0: 92% of maximal activity, pH 6.0: about 35% of maximal activity. No measurable activity is detected at pH values above 7.0 and below 1.0); Ferroplasma acidiphilum [Ferrer 2005]
- 2.3-5.5 (pH 2.3: about 65% of maximal maltase activity, about 20% of maximal glucoamylase activity, pH 5.5: about 35% of maximal maltase activity, about 45% of maximal glucoamylase activity); Zea mays [Matsui 1981]
- 2.5-5.5 (pH 2.5: about 40% of maximal activity, pH 5.5: about 40% of maximal activity); Ferroplasma acidiphilum [Golyshina 2006]
- 2.5-5.5 (pH 2.5: about 65% of maximal activity, pH 5.5: about 30% of maximal activity); Aspergillus fumigatus [Rudick M.J.; Elbein 1974]
- 2.5-5.5 (pH 2.5: about 70% of maximal activity, pH 5.5: about 60% of maximal activity); Penicillium oxalicum [Yamasaki 1977d]
- 2.5-7 (activity range, profile, overview); Thermoascus aurantiacus [Carvalho 2010]
- 3-5 (pH 3.0: 90% of maximal activity, pH 5.0: about 65% of maximal activity, no activity at pH 6.5); Aureobasidium pullulans [Saha 1993]
- 3-6 (pH 3.0: about 40% of maximal activity of alpha-glucosidase I, about 65% of maximal activity of alpha-glucosidase II, pH 6.0: about 45% of maximal activity of alpha-glucosidase I, about 50% of maximal activity of glucosidase II); Oryza sativa [Takahashi 1971]
- 3-7; Aspergillus niger [Chen 2010]
- 3-7 (pH 3.0: about 30% of maximal activity, pH 7.0: about 80% of maximal activity); Aspergillus niger [Brizova 1992]
- 3-8 (increase of enzyme activity with pH increase, above 8 decrease of enzyme activity with increasing pH); Chilo suppressalis [Zibaee 2009]
- 3.4-7.3 (30°C, 20 h, stable); Zea indurata [Chiba 1975]
- 3.5-5 (pH 3.5: about 95% of maximal activity, pH 5.0: about 70% of maximal activity, potassium phosphate buffer); Sulfurisphaera tokodaii [Park 2013]
- 3.5-5 (recombinant His-tagged enzyme, over 80% of maximal activity in this range); Apis cerana indica [Kaewmuangmoon 2013]
- 3.5-6.5 (about 50% of maximal activity at pH 3.5 and at pH 6.5); Saccharolobus solfataricus [Rolfsmeier 1995]
- 3.5-8 (pH 3.5: about 40% of maximal activity, pH 8.0: about 20% of maximal activity); Mucor racemosus [Yamasaki 1977b]
- 4-6 (more than 90% of maximum activity); Pyrobaculum arsenaticum [Jung 2016]
- 4-6.5 (pH 4.0: about 60% of maximal activity, pH 6.5: about 55% of maximal activity); Saccharomyces logos [Chiba 1973]
- 4-6.75; Dermatophagoides farinae, Tyroborus lini, Tyrophagus putrescentiae, Aleuroglyphus ovatus, Acarus siro, Chortoglyphus arcuatus, Carpoglyphus lactis, Caloglyphus redickorzevi, Lepidoglyphus destructor [Erban 2009]
- 4-7 (pH 4.0: about 35% of maximal activity, pH 7.0: about 40% of maximal activity); Sulfolobus acidocaldarius [Choi 2013]
- 4-7 (pH 4.0: about 55% of maximal activity, pH 7.0: about 70% of maximal activity); Thermoplasma acidophilum [Seo 2011]
- 4-7 (pH 4.0: about 60% of maximal activity with potato starch as substrate, about 45% of maximal activity with maltotriitol as substrate, pH 7.0: about 70% of maximal activity with potato starch as substrate, about 65% of maximal activity with maltotriitol as substrate); Homo sapiens [Minamiura 1982]
- 4-7.5 (over 50% of maximal activity within this range, inactive at pH 4.0 and pH 8.0); Thermochaetoides thermophila [Giannesi 2006]
- 4-8 (pH 4.0: about 10% of maximal activity, pH 8.0: about 55% of maximal activity); [Bacillus] caldovelox [Giblin 1987]
- 4-8 (pH 4.0: about 35% of maximal activity, pH 8.0: about 60% of maximal activity); Escherichia coli [Olusanya 1986]
- 4-9 (pH 4.0: about 25% of maximal activity, pH 9.0: about 35% of maximal activity); Sus scrofa [Hibi 1976]
- 4-9 (testing the effect of pH on enzyme activity); Thermus thermophilus HB27 [Alarico 2008]
- 4.5-6 (about 75% of maximal activity at pH 4.5 and pH 6.0); Phaffia rhodozyma [Marin 2006]
- 4.5-6 (pH 4.5: 90% of maximal activity, pH 6.0: 94% of maximal activity); Thermoanaerobacter thermohydrosulfuricus [Saha 1991]
- 4.5-6.2 (pH 4.5: about 45% of maximal activity, pH 9.0: about 35% of maximal activity); Bos taurus [Bruni 1970]
- 4.5-7; Caldanaerobacter subterraneus subsp. tengcongensis MB4 [Zhou 2009]
- 4.5-7.3 (pH 4.5: about 80% of maximal activity, pH 7.3: about 50% of maximal activity); Pyrococcus furiosus [Constantino 1990]
- 4.5-9 (pH 4.5: about 55% of activity with maltose as substrate, about 30% of activity with starch as substrate, pH 8.0: about 60% of activity with maltose as substrate, about 50% of activity with starch as substrate); Sus scrofa [Sorensen 1982]
- 5-5.5; Thermoanaerobacter thermohydrosulfuricus [Saha 1991]
- 5-7 (about 70% of activity at pH 5.5 and pH 6.5, maltase and alpha-glucosidase); Bacillus licheniformis [Kelly 1986]
- 5.5-8.5 (pH 5.5: about 25% of maximal activity, alpha-glucosidase AB. About 30% of maximal activity, alpha-glucosidase C. pH 8.5: about 45% of maximal activity, alpha-glucosidase AB. About 70% of maximal activity, alpha-glucosidase C); Homo sapiens [Martiniuk 1981]
- 5.5-9 (pH 5.5: about 35% of maximal activity of the intracellular enzyme, about 65% of maximal activity of the extracellular enzyme, pH 9.0: about 40% of maximal activity, intracellular enzyme and extracellular enzyme); Bacillus licheniformis [Thirunavukkarasu 1984]
- 6-8 (about 55% of maximal activity, pH 8.0: about 75% of maximal activity); Bacillus cereus [Yamasaki 1974]
- 6-8 (more than 60% activity between pH 6.0 and 8.0 in maleic acid Tris-NaOH); Bifidobacterium longum subsp. Longum [Kim 2017]
- 6-9 (more than 80% of maximal activity at pH 6 and at pH 9); Equus caballus [Giudicelli 1980]
- 6-9 (pH 6: about 65% of maximal activity, pH 9: about 30% of maximal activity); Thermomonospora curvata [Janda 1997]
- 6.2-7.4 (the enzyme is active between pH 6.2 and 7.4); Geobacillus stearothermophilus [Chen 2018]
- 6.2-8.6 (over 50% of maximal activity within this range, profile overview); Alkalihalophilus pseudofirmus [Wang 2017b]
- 6.5-8.5 (50% of maximal activity at pH 6.5 and pH 8.5); Thermotoga maritima [Raasch 2000]
- 7-9.5 (pH 7.0: optimum, pH 9.5: 15% of maximal activity, pH 10.0: no activity); Bacillus sp. (in: Bacteria) [Kelly 1983]

Temperature optimum:
- assay at room temperature; Homo sapiens [Motabar 2009]
- 100 °C; Saccharolobus solfataricus [Martino 2001]
- 105 °C; Saccharolobus solfataricus, Pyrococcus woesei [Rolfsmeier 1995, Chang 2001]
- 105-115 °C; Pyrococcus furiosus [Constantino 1990]
- 105-115 °C (at pH 5.5); Pyrococcus furiosus [Chang 2001]
- 21-22 °C (assay at, substrate 4-nitrophenyl alpha-D-glucopyranoside); Bacillus thuringiensis serovar kurstaki [Rowe 2004]
- 25 °C; Homo sapiens [Tsuji 1988]
- 25 °C (assay at); Erwinia rhapontici [Hall 2009]
- 30 assay at; Apis florea [Chanchao 2007]
- 30 °C; Escherichia coli [Olusanya 1986]
- 30 °C (assay at); Solanum tuberosum, Saccharomyces cerevisiae, Quesada gigas [Taylor 2001, Tadera 2006, Fonseca 2010]
- 30 °C (assay at, substrate maltose or malto-oligosaccharides); Bacillus thuringiensis serovar kurstaki [Rowe 2004]
- 30 °C (maltase); Bacillus amyloliquefaciens [Fogarty 1985]
- 30-40 °C; Alkalihalophilus pseudofirmus [Wang 2017b]
- 35 °C; Rhizobium sp. [Berthelot 1999]
- 35 °C (assay at); Schizosaccharomyces pombe [Okuyama 2005]
- 36 °C (alpha-glucosidase III); Saccharomyces cerevisiae [Matsusaka 1977]
- 36-44 °C; Aplysia fasciata [Andreotti 2006]
- 37 assay at; Homo sapiens [Flanagan 2009]
- 37 °C; Lactobacillus acidophilus [Li 1983]
- 37 °C (assay at); Hordeum vulgare, Rattus norvegicus, Saccharomyces cerevisiae, Apis cerana japonica, Sus scrofa, Homo sapiens, Bifidobacterium adolescentis, Mus musculus, Geobacillus stearothermophilus, Candida albicans, Erwinia rhapontici, Dermatophagoides farinae, Tyroborus lini, Tyrophagus putrescentiae, Aleuroglyphus ovatus, Acarus siro, Chortoglyphus arcuatus, Carpoglyphus lactis, Caloglyphus redickorzevi, Lepidoglyphus destructor, Caenorhabditis elegans, Aspergillus niger [Naested 2006, Tanabe 2007, Xu 2007, Luo 2008, Wongchawalit 2006, Kim 2007, Zhang 2006, Harinantenaina 2008, Quezada-Calvillo 2007a, Tadera 2006, Quezada-Calvillo 2007b, Lam 2008, Martini 2007, McVie-Wylie 2008, Frade-Perez 2010, Hall 2009, Wu 2010, Erban 2009, Wu 2009a, Arcelli 2010, Ryu 2010, Sikora 2010, Wu 2009b, Pascale 2010, Ma 2017]
- 37 °C (wild-type and recombinant enzyme); Aspergillus niger [Ogawa 2006]
- 37-55 °C; Oryza sativa [Yamasaki 1980]
- 39 °C; Bacillus amyloliquefaciens [Urlaub 1978]
- 40 °C; Bacillus licheniformis, Bacillus sp. (in: Bacteria), Paenibacillus amylolyticus, Bacillus cereus, Saccharomyces logos, Haloquadratum walsbyi [Kelly 1986, Kelly 1983, Kelly 1980, Yamasaki 1974, Chiba 1973, Cuebas-Irizarry 2017]
- 40 °C (alpha-glucosidase); Bacillus amyloliquefaciens [Fogarty 1985]
- 40 °C (isozyme MG6); Camelus dromedarius [Mohamed 2007]
- 40 °C (maltase activity); Aspergillus niger [Brizova 1992]
- 42 °C; Bacillus subtilis [Schoenert 1999]
- 42 °C (alpha-glucosidase I and II); Saccharomyces cerevisiae [Matsusaka 1977]
- 43 °C (cell-wall associated enzyme); Saccharomycopsis fibuligera [Reiser 1995]
- 45 in-gel activity assay; Apis florea [Chanchao 2007]
- 45 °C; Entamoeba histolytica, Phaffia rhodozyma, Chilo suppressalis [Bravo-Torres 2004, Marin 2006, Zibaee 2009]

References:
[Takesue 1996] Takesue, Y.; Takesue, S. Purification and characterization of alpha-glucosidase complex from the intestine of the frog, Rana japonica (1996), Biochim. Biophys. Acta, 1296, 152-158.
[Pereira 1989] Pereira, B.; Sivakami, S. Neutral maltase/glucoamylase from rabbit renal cortex (1989), Biochem. J., 261, 43-47.
[Tsuji 1988] Tsuji, A.; Suzuki, Y. Solubilization of membrane-bound acid alpha-glucosidase by proteolysis (1988), Biochem. Biophys. Res. Commun., 151, 1358-1363.
[Giblin 1987] Giblin, M.; Kelly, C.T.; Fogarty, W.M. Thermostable alpha-glucosidase produced by Bacillus caldovelox DSM411 (1987), Can. J. Microbiol., 33, 614-618.
[Olusanya 1986] Olusanya, O.; Olutiola, P.O. Characterization of maltase from enteropathogenic Escherichia coli (1986), FEMS Microbiol. Lett., 36, 239-244.
[Kelly 1986] Kelly, C.T.; Giblin, M.; Fogarty, W.M. Resolution, purification, characterization of two extracellular glucohydrolases, alpha-glucosidase and maltase, of Bacillus licheniformis (1986), Can. J. Microbiol., 32, 342-347.
[Fogarty 1985] Fogarty, W.M.; Kelly, C.T.; Kadam, S.K. Separation and characterization of an alpha-glucosidase and maltase from Bacillus amyloliquefaciens (1985), Can. J. Microbiol., 31, 670-674.
[Thirunavukkarasu 1984] Thirunavukkarasu, M.; Priest, F.G. Purification and characterization of an extracellular and a cellular alpha-glucosidase from Bacillus licheniformis (1984), J. Gen. Microbiol., 130, 3135-3141.
[Brizova 1992] Brizova, K.; Kralova, B.; Demnerova, K. Isolation and characterization of alpha-glucosidase from Aspergillus niger (1992), J. Chromatogr., 593, 125-131.
[Li 1983] Li, K.B.; Chan, K.Y. Production and properties of alpha-glucosidase from Lactobacillus acidophilus (1983), Appl. Environ. Microbiol., 46, 1380-1387.
[Kelly 1983] Kelly, C.T.; O'Reilly, F.; Fogarty, W.M. Extracellular alpha-glucosidase of an alkalophilic microorganism, Bacillus sp. ATCC 21591 (1983), FEMS Microbiol. Lett., 20, 55-59.
[Reiss 1981] Reiss, U.; Sacktor, B. Kidney brush border membrane maltase: purification and properties (1981), Arch. Biochem. Biophys., 209, 342-348.
[Matsui 1981] Matsui, H.; Yazawa, I.; Chiba, S. Purification and substrate specificity of sweet corn alpha-glucosidase (1981), Agric. Biol. Chem., 45, 887-894.
[Kelly 1980] Kelly, C.T.; Heffernan, M.E.; Fogarty, W.M. A novel alpha-glucosidase produced by Bacillus amylolyticus (1980), Biotechnol. Lett., 2, 351-356.
[Yamasaki 1980] Yamasaki, Y.; Suzuki, Y. Two forms of alpha-glucosidase from rice seeds at the milky stage (1980), Agric. Biol. Chem., 44, 707-715.
[Tanimura 1979] Tanimura, T.; Kitamura, K.; Fukuda, T.; Kikuchi, T. Purification and partial characterization of three forms of alpha-glucosidase from the fruit fly Drosophila melanogaster (1979), J. Biochem., 85, 123-130.
[Killilea 1978] Killilea, S.D.; Clancy, M.J. Properties of potato alpha-glucosidase (1978), Phytochemistry, 17, 1429-1431.
[Needleman 1978] Needleman, R.B.; Federoff, H.J.; Eccleshall, T.R.; Buchferer, B.; Marmur, J. Purification and characterization of an alpha-glucosidase from Saccharomyces carlsbergensis (1978), Biochemistry, 17, 4657-4661.
[Urlaub 1978] Urlaub, H.; Woeber, G. alpha-Glucosidase, a membrane-bound enzyme of alpha-glucan metabolism in Bacillus amyloliquefaciens. Purification and partial characterization (1978), Biochim. Biophys. Acta, 522, 161-173.
[Matsusaka 1977] Matsusaka, K.; Chiba, S.; Shimomura, T. Purification and substrate specificity of brewer's yeast alpha-glucosidase (1977), Agric. Biol. Chem., 41, 1917-1923.
[Yamasaki 1977b] Yamasaki, Y.; Suzuki, Y.; Ozawa, J. Purification and properties of alpha-glucosidase from Mucor racemosus (1977), Agric. Biol. Chem., 41, 1553-1558.
[Yamasaki 1977d] Yamasaki, Y.; Suzuki, Y.; Ozawa, J. Purification and properties of alpha-glucosidase from Penicillium oxalicum (1977), Agric. Biol. Chem., 41, 1451-1458.
[Yamasaki 1976b] Yamasaki, Y.; Suzuki, Y.; Ozawa, J. Purification and properties of alpha-glucosidase from Penicillium purpurogenum (1976), Agric. Biol. Chem., 40, 669-676.
[Chiba 1975] Chiba, S.; Shimomura, T. Purification and some properties of flint corn alpha-glucosidase (1975), Agric. Biol. Chem., 39, 1033-1040.
[Yamasaki 1974] Yamasaki, Y.; Suzuki, Y. Purification and properties of alpha-glucosidase from Bacillus cereus (1974), Agric. Biol. Chem., 38, 443-454.
[Rudick M.J.; Elbein 1974] Rudick M.J.; Elbein, A.D. Glycoprotein enzymes secreted by Aspergillus fumigatus. Purification and properties of alpha-glucosidase (1974), Arch. Biochem. Biophys., 161, 281-290.
[Chiba 1973] Chiba, S.; Saeki, T.; Shimomura, T. Purification and some properties of Saccharomyces logos alpha-glucosidase (1973), Agric. Biol. Chem., 37, 1823-1829.
[Takahashi 1971] Takahashi, N.; Shimomura, T.; Chiba, S. Studies on alpha-glucosidase in rice. Part I. Isolation and some properties of alpha-glucosidase I and alpha-glucosidase II (1971), Agric. Biol. Chem., 35, 2015-2024.
[Sorensen 1982] Sorensen, S.H.; Noren, O.; Sjoestroem, H.; Danielsen, E.M. Amphiphilic pig intestinal microvillus maltase/glucoamylase. Structure and specificity (1982), Eur. J. Biochem., 126, 559-568.
[Minamiura 1982] Minamiura, N.; Matoba, K.; Nishinaka, H.; Yamamoto, T. Identity of alpha-glucosidase of human kidney with urine F-1 alpha-glucosidase (1982), J. Biochem., 91, 809-816.
[Martiniuk 1981] Martiniuk, F.; Hirschhorn, R. Characterization of neutral isozymes of human alpha-glucosidase: differences in substrate specificity, molecular weight and electrophoretic mobility (1981), Biochim. Biophys. Acta, 658, 248-261.
[Giudicelli 1980] Giudicelli, J.; Emiliozzi, R.; Vannier, C.; de Burlet, G.; Sudaka, P. Purification by affinity chromatography and characterization of a neutral alpha-glucosidase from horse kidney (1980), Biochim. Biophys. Acta, 612, 85-96.
[Hibi 1976] Hibi, N.; Chiba, S.; Shimomura, T. Purification and some properties of a neutral alpha-glucosidase from pig serum (1976), Agric. Biol. Chem., 40, 1805-1812.
[Bruni 1970] Bruni, C.B.; Sica, V.; Auricchio, F.; Covelli, I. Further kinetic and structural characterization of the lysosomal alpha-D-glucoside glucohydrolase from cattle liver (1970), Biochim. Biophys. Acta, 212, 470-477.
[Reiser 1995] Reiser, V.; Gasperik, J. Purification and characterization of the cell-wall-associated and extracellular alpha-glucosidase from Saccharomyces fibuligera (1995), Biochem. J., 308, 753-760.
[Rolfsmeier 1995] Rolfsmeier, M.; Blum, P. Purification and characterization of a maltase from the extremely thermophilic crenarchaeote Sulfolobus solfataricus (1995), J. Bacteriol., 177, 482-485.
[Berthelot 1999] Berthelot, K.; Delmotte, F.M. Purification and characterization of an alpha-glucosidase from Rhizobium sp. (Robinia pseudoacacia L.) strain USDA 4280 (1999), Appl. Environ. Microbiol., 65, 2907-2911.
[Beers 1990] Beers, E.P.; Duke, S.H.; Henson, C.A. Partial characterization and subcellular localization of three alpha-glucosidase isoforms in pea (Pisum sativum L.) seedlings (1990), Plant Physiol., 94, 738-744.
[Mehrani 1993] Mehrani, H.; Storey, K.B. Characterization of alpha-glucosidases from rainbow trout liver (1993), Arch. Biochem. Biophys., 306, 188-194.
[Saha 1991] Saha, B.C.; Zeikus, J.G. Characterization of thermostable alpha-glucosidase from Clostridium thermosulfuricum 39E (1991), Appl. Microbiol. Biotechnol., 35, 568-571.
[Saha 1993] Saha, B.C.; Bothast, R.J. Production and characteristics of an intracellular alpha-glucosidase from a color variant strain of Aureobasidium pullulans (1993), Curr. Microbiol., 27, 73-77.
[Schoenert 1999] Schoenert, S.; Buder, T.; Dahl, M.K. Properties of maltose-inducible alpha-glucosidase MalL (sucrase-isomaltase-maltase) in Bacillus subtilis: evidence for its contribution to maltodextrin utilization (1999), Res. Microbiol., 150, 167-177.
[Constantino 1990] Constantino, H.R.; Brown, S.H.; Kelly, R.M. Purification and characterization of an alpha-glucosidase from a hyperthermophilic archaebacterium, Pyrococcus furiosus, exhibiting a temperature optimum of 105 to 115¦C (1990), J. Bacteriol., 172, 3654-3660.
[Janda 1997] Janda, L.; Pavelka, T.; Tichy, P.; Spizek, J.; Petricek, M. Production and properties of alpha-glucosidase from the thermotolerant bacterium Thermomonospora curvata (1997), J. Appl. Microbiol., 83, 470-476.
[Kashiwabara 2000] Kashiwabara, S.I.; Azuma, S.; Tsuduki, M.; Suzuki, Y. The primary structure of the subunit in Bacillus thermoamyloliquefaciens KP1071 molecular weight 540,000 homohexameric alpha-glucosidase II belonging to the glycosyl hydrolase family 31 (2000), Biosci. Biotechnol. Biochem., 64, 1379-1393.
[Raasch 2000] Raasch, C.; Streit, W.; Schanzer, J.; Bibel, M.; Gosslar, U.; Liebl, W. Thermotoga maritima AglA, an extremely thermostable NAD+-, Mn2+-, and thiol-dependent alpha-glucosidase (2000), Extremophiles, 4, 189-200.
[Bravo-Torres 2004] Bravo-Torres, J.C.; Villagomez-Castro, J.C.; Calvo-Mendez, C.; Flores-Carreon, A.; Lopez-Romero, E. Purification and biochemical characterisation of a membrane-bound alpha-glucosidase from the parasite Entamoeba histolytica (2004), Int. J. Parasitol., 34, 455-462.
[Shanmugam 2001] Shanmugam, V.; Sriram, S.; Babu, S.; Nandakumar, R.; Raguchander, T.; Balasubramanian, P.; Samiyappan, R. Purification and characterization of an extracellular alpha-glucosidase protein from Trichoderma viride which degrades a phytotoxin associated with sheath blight disease in rice (2001), J. Appl. Microbiol., 90, 320-329.
[Nashiru 2001] Nashiru, O.; Koh, S.; Lee, S.Y.; Lee, D.S. Novel alpha-glucosidase from extreme thermophile Thermus caldophilus GK24 (2001), J. Biochem. Mol. Biol., 34, 347-354.
[Martino 2001] Martino, A.; Schiraldi, C.; Fusco, S.; Di Lernia, I.; Costabile, T.; Pellicano, T.; Marotta, M.; Generoso, M.; van der Oost, J.; Sensen, C.W.; Charlebois, R.L.; Moracci, M.; Rossi, M.; De Rosa, M. Properties of the recombinant alpha-glucosidase from Sulfolobus solfataricus in relation to starch processing (2001), J. Mol. Catal. B, 11, 787-794.
[Chang 2001] Chang, S.T.; Parker, K.N.; Bauer, M.W.; Kelly, R.M. alpha-Glucosidase from Pyrococcus furiosus (2001), Methods Enzymol., 330, 260-269.
[Taylor 2001] Taylor, M.A.; Ross, H.A.; McRae, D.; Wright, F.; Viola, R.; Davies, H.V. Copy-DNA cloning and characterisation of a potato alpha-glucosidase: expression in Escherichia coli and effects of down-regulation in transgenic potato (2001), Planta, 213, 258-264.
[Okuyama 2005] Okuyama, M.; Tanimoto, Y.; Ito, T.; Anzai, A.; Mori, H.; Kimura, A.; Matsui, H.; Chiba, S. Purification and characterization of the hyper-glycosylated extracellular alpha-glucosidase from Schizosaccharomyces pombe (2005), Enzyme Microb. Technol., 37, 472-480.
[Rowe 2004] Rowe, G.E.; Margaritis, A. Enzyme kinetic properties of alpha-1,4-glucosidase in Bacillus thuringiensis (2004), Biochem. Eng. J., 17, 121-128.
[Ogawa 2006] Ogawa, M.; Nishio, T.; Minoura, K.; Uozumi, T.; Wada, M.; Hashimoto, N.; Kawachi, R.; Oku, T. Recombinant alpha-glucosidase from Aspergillus niger. Overexpression by Emericella nidulans, purification and characterization (2006), J. Appl. Glycosci., 53, 13-16.
[Andreotti 2006] Andreotti, G.; Giordano, A.; Tramice, A.; Mollo, E.; Trincone, A. Hydrolyses and transglycosylations performed by purified alpha-D-glucosidase of the marine mollusc Aplysia fasciata (2006), J. Biotechnol., 122, 274-284.
[Ezeji 2006] Ezeji, T.C.; Bahl, H. Purification, characterization, and synergistic action of phytate-resistant alpha-amylase and alpha-glucosidase from Geobacillus thermodenitrificans HRO10 (2006), J. Biotechnol., 125, 27-38.
[Naested 2006] Naested, H.; Kramhoft, B.; Lok, F.; Bojsen, K.; Yu, S.; Svensson, B. Production of enzymatically active recombinant full-length barley high pI alpha-glucosidase of glycoside family 31 by high cell-density fermentation of Pichia pastoris and affinity purification (2006), Protein Expr. Purif., 46, 56-63.
[Marin 2006] Marin, D.; Linde, D.; Lobato, M.F. Purification and biochemical characterization of an alpha-glucosidase from Xanthophyllomyces dendrorhous (2006), Yeast, 23, 117-125.
[Tanabe 2007] Tanabe, G.; Yoshikai, K.; Hatanaka, T.; Yamamoto, M.; Shao, Y.; Minematsu, T.; Muraoka, O.; Wang, T.; Matsuda, H.; Yoshikawa, M. Biological evaluation of de-O-sulfonated analogs of salacinol, the role of sulfate anion in the side chain on the alpha-glucosidase inhibitory activity (2007), Bioorg. Med. Chem., 15, 3926-3937.
[Xu 2007] Xu, H.W.; Dai, G.F.; Liu, G.Z.; Wang, J.F.; Liu, H.M. Synthesis of andrographolide derivatives: a new family of alpha-glucosidase inhibitors (2007), Bioorg. Med. Chem., 15, 4247-4255.
[Luo 2008] Luo, J.G.; Ma, L.; Kong, L.Y. New triterpenoid saponins with strong alpha-glucosidase inhibitory activity from the roots of Gypsophila oldhamiana (2008), Bioorg. Med. Chem., 16, 2912-2920.
[Wongchawalit 2006] Wongchawalit, J.; Yamamoto, T.; Nakai, H.; Kim, Y.M.; Sato, N.; Nishimoto, M.; Okuyama, M.; Mori, H.; Saji, O.; Chanchao, C.; Wongsiri, S.; Surarit, R.; Svasti, J.; Chiba, S.; Kimura, A. Purification and characterization of alpha-glucosidase I from Japanese honeybee (Apis cerana japonica) and molecular cloning of its cDNA (2006), Biosci. Biotechnol. Biochem., 70, 2889-2898.
[Mohamed 2007] Mohamed, S.A.; Fahmy, A.S.; Salah, H.A. Disaccharidase activities in camel small intestine: Biochemical investigations of maltase-glucoamylase activity (2007), Comp. Biochem. Physiol. B, 146B, 124-130.
[Kim 2007] Kim, J.H.; Kim, H.J.; Park, H.W.; Youn, S.H.; Choi, D.Y.; Shin, C.S. Development of inhibitors against lipase and alpha-glucosidase from derivatives of monascus pigment (2007), FEMS Microbiol. Lett., 276, 93-98.
[Zhang 2006] Zhang, H.; Kallwass, H.; Young, S.P.; Carr, C.; Dai, J.; Kishnani, P.S.; Millington, D.S.; Keutzer, J.; Chen, Y.T.; Bali, D. Comparison of maltose and acarbose as inhibitors of maltase-glucoamylase activity in assaying acid alpha-glucosidase activity in dried blood spots for the diagnosis of infantile Pompe disease (2006), Genet. Med., 8, 302-306.
[Chanchao 2007] Chanchao, C.; Padoongsupalai, R.; Sangvanich, P. Expression and characterization of alpha-glucosidase III in the dwarf honeybee, Apis florea (Hymenoptera: Apoidea: Apidae) (2007), Insect Sci., 14, 283-293.
[Tsujimoto 2007] Tsujimoto, Y.; Tanaka, H.; Takemura, R.; Yokogawa, T.; Shimonaka, A.; Matsui, H.; Kashiwabara, S.; Watanabe, K.; Suzuki, Y. Molecular determinants of substrate recognition in thermostable alpha-glucosidases belonging to glycoside hydrolase family 13 (2007), J. Biochem., 142, 87-93.
[Harinantenaina 2008] Harinantenaina, L.; Matsunami, K.; Otsuka, H.; Kawahata, M.; Yamaguchi, K.; Asakawa, Y. Secondary metabolites of Cinnamosma madagascariensis and their alpha-glucosidase inhibitory properties (2008), J. Nat. Prod., 71, 123-126.
[Quezada-Calvillo 2007a] Quezada-Calvillo, R.; Robayo-Torres, C.C.; Opekun, A.R.; Sen, P.; Ao, Z.; Hamaker, B.R.; Quaroni, A.; Brayer, G.D.; Wattler, S.; Nehls, M.C.; Sterchi, E.E.; Nichols, B.L. Contribution of mucosal maltase-glucoamylase activities to mouse small intestinal starch alpha-glucogenesis (2007), J. Nutr., 137, 1725-1733.
[Tadera 2006] Tadera, K.; Minami, Y.; Takamatsu, K.; Matsuoka, T. Inhibition of alpha-glucosidase and alpha-amylase by flavonoids (2006), J. Nutr. Sci. Vitaminol., 52, 149-153.
[Quezada-Calvillo 2007b] Quezada-Calvillo, R.; Robayo-Torres, C.C.; Ao, Z.; Hamaker, B.R.; Quaroni, A.; Brayer, G.D.; Sterchi, E.E.; Baker, S.S.; Nichols, B.L. Luminal substrate 'brake' on mucosal maltase-glucoamylase activity regulates total rate of starch digestion to glucose (2007), J. Pediatr. Gastroenterol. Nutr., 45, 32-43.
[Lam 2008] Lam, S.H.; Chen, J.M.; Kang, C.J.; Chen, C.H.; Lee, S.S. alpha-Glucosidase inhibitors from the seeds of Syagrus romanzoffiana (2008), Phytochemistry, 69, 1173-1178.
[Giannesi 2006] Giannesi, G.C.; Polizeli, M.de L.; Terenzi, H.F.; Jorge, J.A. A novel alpha-glucosidase from Chaetomium thermophilum var. coprophilum that converts maltose into trehalose: Purification and partial characterisation of the enzyme (2006), Process Biochem., 41, 1729-1735.
[Martini 2007] Martini, A.C.; Molina, R.I.; Vincenti, L.M.; Santillan, M.E.; Stutz, G.; Ruiz, R.D.; Fiol de Cuneo, M. Neutral alpha-glucosidase activity in mouse: a marker of epididymal function? (2007), Reprod. Fertil. Dev., 19, 563-568.
[Alarico 2008] Alarico, S.; da Costa, M.S.; Empadinhas, N. Molecular and physiological role of the trehalose-hydrolyzing alpha-glucosidase from Thermus thermophilus HB27 (2008), J. Bacteriol., 190, 2298-2305.
[McVie-Wylie 2008] McVie-Wylie, A.J.; Lee, K.L.; Qiu, H.; Jin, X.; Do, H.; Gotschall, R.; Thurberg, B.L.; Rogers, C.; Raben, N.; OCallaghan, M.; Canfield, W.; Andrews, L.; McPherson, J.M.; Mattaliano, R.J. Biochemical and pharmacological characterization of different recombinant acid alpha-glucosidase preparations evaluated for the treatment of Pompe disease (2008), Mol. Genet. Metab., 94, 448-455.
[Frade-Perez 2010] Frade-Perez, M.D.; Hernandez-Cervantes, A.; Flores-Carreon, A.; Mora-Montes, H.M. Biochemical characterization of Candida albicans alpha-glucosidase I heterologously expressed in Escherichia coli (2010), Antonie van Leeuwenhoek, 98, 291-298.
[Zibaee 2009] Zibaee, A.; Bandani, A.R.; Ramzi, S. Enzymatic properties of alpha- and beta-glucosidases extracted from midgut and salivary glands of rice striped stem borer, Chilo suppressalis Walker (Lepidoptera: Pyralidae) (2009), C. R. Biol., 332, 633-641.
[Hall 2009] Hall, B.G.; Pikis, A.; Thompson, J. Evolution and biochemistry of family 4 glycosidases: implications for assigning enzyme function in sequence annotations (2009), Mol. Biol. Evol., 26, 2487-2497.
[Motabar 2009] Motabar, O.; Shi, Z.D.; Goldin, E.; Liu, K.; Southall, N.; Sidransky, E.; Austin, C.P.; Griffiths, G.L.; Zheng, W. A new resorufin-based alpha-glucosidase assay for high-throughput screening (2009), Anal. Biochem., 390, 79-84.
[Wu 2010] Wu, X.Q.; Wang, J.; Lue, Z.R.; Tang, H.M.; Park, D.; Oh, S.H.; Bhak, J.; Shi, L.; Park, Y.D.; Zou, F. Alpha-glucosidase folding during urea denaturation: enzyme kinetics and computational prediction (2010), Appl. Biochem. Biotechnol., 160, 1341-1355.
[Erban 2009] Erban, T.; Erbanova, M.; Nesvorna, M.; Hubert, J. The importance of starch and sucrose digestion in nutritive biology of synanthropic acaridid mites: alpha-amylases and alpha-glucosidases are suitable targets for inhibitor-based strategies of mite control (2009), Arch. Insect Biochem. Physiol., 71, 139-158.
[Wu 2009a] Wu, Y.; Yang, J.H.; Dai, G.F.; Liu, C.J.; Tian, G.Q.; Ma, W.Y.; Tao, J.C. Stereoselective synthesis of bioactive isosteviol derivatives as alpha-glucosidase inhibitors (2009), Bioorg. Med. Chem., 17, 1464-1473.
[Arcelli 2010] Arcelli, A.; Balducci, D.; Porzi, G.; Sandri, M. Chiral piperazine-2,5-dione derivatives as effective alpha-glucosidase inhibitors. Part 4 (2010), Chem. Biodivers., 7, 225-228.
[Fonseca 2010] Fonseca, F.V.; Silva, J.R.; Samuels, R.I.; DaMatta, R.A.; Terra, W.R.; Silva, C.P. Purification and partial characterization of a midgut membrane-bound alpha-glucosidase from Quesada gigas (Hemiptera: Cicadidae) (2010), Comp. Biochem. Physiol. B, 155, 20-25.
[Flanagan 2009] Flanagan, J.J.; Rossi, B.; Tang, K.; Wu, X.; Mascioli, K.; Donaudy, F.; Tuzzi, M.R.; Fontana, F.; Cubellis, M.V.; Porto, C.; Benjamin, E.; Lockhart, D.J.; Valenzano, K.J.; Andria, G.; Parenti, G.; Do, H.V. The pharmacological chaperone 1-deoxynojirimycin increases the activity and lysosomal trafficking of multiple mutant forms of acid alpha-glucosidase (2009), Hum. Mutat., 30, 1683-1692.
[Li 2009] Li, Y.Q.; Zhou, F.C.; Gao, F.; Bian, J.S.; Shan, F. Comparative evaluation of quercetin, isoquercetin and rutin as inhibitors of alpha-glucosidase (2009), J. Agric. Food Chem., 57, 11463-11468.
[Ryu 2010] Ryu, H.W.; Lee, B.W.; Curtis-Long, M.J.; Jung, S.; Ryu, Y.B.; Lee, W.S.; Park, K.H. Polyphenols from Broussonetia papyrifera displaying potent alpha-glucosidase inhibition (2010), J. Agric. Food Chem., 58, 202-208.
[Chen 2010] Chen, D.L.; Tong, X.; Chen, S.W.; Chen, S.; Wu, D.; Fang, S.G.; Wu, J.; Chen, J. Heterologous expression and biochemical characterization of alpha-glucosidase from Aspergillus niger by Pichia pastroris (2010), J. Agric. Food Chem., 58, 4819-4824.
[Zhou 2009] Zhou, C.; Xue, Y.; Zhang, Y.; Zeng, Y.; Ma, Y. Recombinant expression and characterization of Thermoanaerobacter tengcongensis thermostable alpha-glucosidase with regioselectivity for high yield isomaltooligosaccharides synthesis (2009), J. Microbiol. Biotechnol., 19, 1547-1556.
[Sikora 2010] Sikora, J.; Urinovská, J.; Majer, F.; Poupetová, H.; Hlavatá, J.; Kostrouchová, M.; Ledvinová, J.; Hrebícek, M. Bioinformatic and biochemical studies point to AAGR-1 as the ortholog of human acid alpha-glucosidase in Caenorhabditis elegans (2010), Mol. Cell. Biochem., 341, 51-63.
[Wu 2009b] Wu, X.Q.; Xu, H.; Yue, H.; Liu, K.Q.; Wang, X.Y. Inhibition kinetics and the aggregation of alpha-glucosidase by different denaturants (2009), Protein J., 28, 448-456.
[Pascale 2010] Pascale, R.; Carocci, A.; Catalano, A.; Lentini, G.; Spagnoletta, A.; Cavalluzzi, M.M.; De Santis, F.; De Palma, A.; Scalera, V.; Franchini, C. New N-(phenoxydecyl)phthalimide derivatives displaying potent inhibition activity towards alpha-glucosidase (2010), Bioorg. Med. Chem., 18, 5903-5914.
[Carvalho 2010] Carvalho, A.F.; Boscolo, M.; da Silva, R.; Ferreira, H.; Gomes, E. Purification and characterization of the alpha-glucosidase produced by thermophilic fungus Thermoascus aurantiacus CBMAI 756 (2010), J. Microbiol., 48, 452-459.
[Park 2013] Park, J.E.; Park, S.H.; Woo, J.Y.; Hwang, H.S.; Cha, J.; Lee, H. Enzymatic properties of a thermostable alpha-glucosidase from acidothermophilic crenarchaeon Sulfolobus tokodaii strain 7 (2013), J. Microbiol. Biotechnol., 23, 56-63.
[Choi 2013] Choi, K.H.; Hwang, S.; Cha, J. Identification and characterization of MalA in the maltose/maltodextrin operon of Sulfolobus acidocaldarius DSM639 (2013), J. Bacteriol., 195, 1789-1799.
[Ferrer 2005] Ferrer, M.; Golyshina, O.V.; Plou, F.J.; Timmis, K.N.; Golyshin, P.N. A novel alpha-glucosidase from the acidophilic archaeon Ferroplasma acidiphilum strain Y with high transglycosylation activity and an unusual catalytic nucleophile (2005), Biochem. J., 391, 269-276.
[Nawaz 2015] Nawaz, M.; Karim, A.; Aman, A.; Marchetti, R.; Qader, S.; Molinaro, A. Continuous degradation of maltose: improvement in stability and catalytic properties of maltase (alpha-glucosidase) through immobilization using agar-agar gel as a support (2015), Bioprocess Biosyst. Eng., 38, 631-638.
[Golyshina 2006] Golyshina, O.V.; Golyshin, P.N.; Timmis, K.N.; Ferrer, M. The 'pH optimum anomaly' of intracellular enzymes of Ferroplasma acidiphilum (2006), Environ. Microbiol., 8, 416-425.
[Kaewmuangmoon 2013] Kaewmuangmoon, J.; Kilaso, M.; Leartsakulpanich, U.; Kimura, K.; Kimura, A.; Chanchao, C. Expression of a secretory alpha-glucosidase II from Apis cerana indica in Pichia pastoris and its characterization (2013), BMC Biotechnol., 13, 16.
[Seo 2011] Seo, S.; Choi, K.; Hwang, S.; Kim, J.; Park, C.; Rho, J.; Cha, J. Characterization of the catalytic and kinetic properties of a thermostable Thermoplasma acidophilum alpha-glucosidase and its transglucosylation reaction with arbutin (2011), J. Mol. Catal. B, 72, 305-312 .
[Ma 2017] Ma, M.; Okuyama, M.; Sato, M.; Tagami, T.; Klahan, P.; Kumagai, Y.; Mori, H.; Kimura, A. Effects of mutation of Asn694 in Aspergillus niger alpha-glucosidase on hydrolysis and transglucosylation (2017), Appl. Microbiol. Biotechnol., 101, 6399-6408 .
[Jung 2016] Jung, J.H.; Seo, D.H.; Holden, J.F.; Kim, H.S.; Baik, M.Y.; Park, C.S. Broad substrate specificity of a hyperthermophilic alpha-glucosidase from Pyrobaculum arsenaticum (2016), Food Sci. Biotechnol., 25, 1665-1669 .
[Wang 2017b] Wang, S.; Wang, Q.; Zhou, Y.; Lu, Z.; Zhang, G.; Ma, Y. A new GH13 alpha-glucosidase from alkaliphilic Bacillus pseudofirmus 703 with both exo-alpha-1, 4-glucosidase and oligo-1, 6-glucosidase activities toward amylopectin (2017), Int. J. Biol. Macromol., 101, 973-982 .
[Kim 2017] Kim, N.R.; Jeong, D.W.; Ko, D.S.; Shim, J.H. Characterization of novel thermophilic alpha-glucosidase from Bifidobacterium longum (2017), Int. J. Biol. Macromol., 99, 594-599 .
[Cuebas-Irizarry 2017] Cuebas-Irizarry, M.F.; Irizarry-Caro, R.A.; Lopez-Morales, C.; Badillo-Rivera, K.M.; Rodriguez-Minguela, C.M.; Montalvo-Rodriguez, R. Cloning and molecular characterization of an alpha-glucosidase (MalH) from the halophilic archaeon Haloquadratum walsbyi (2017), Life, 7, E46 .
[Chen 2018] Chen, P.; Xu, R.; Wang, J.; Wu, Z.; Yan, L.; Zhao, W.; Liu, Y.; Ma, W.; Shi, X.; Li, H. Starch biotransformation into isomaltooligosaccharides using thermostable alpha-glucosidase from Geobacillus stearothermophilus (2018), PeerJ, 6, e5086 .